Organism: Homo sapiens

Ligands in cell-cell communication lists:
- L-Arginine: listed by MEBOCOST; metabolite transporter
- L-Lysine: listed by MEBOCOST; metabolite transporter
- Ornithine: listed by MEBOCOST; metabolite transporter

Receptor: SLC7A2
Protein name: Cationic amino acid transporter 2